Caption: The synthetic pathway to SNR-containing heterodiradical Isodoxa.
Paper: Spirocyclic Nitroxides as Versatile Tools in Modern Natural Sciences: From Synthesis to Applications. Part I. Old and New Synthetic Approaches to Spirocyclic Nitroxyl Radicals. Elena V. Zaytseva, et al. Molecules. 2021 Feb;26(3):677. PMC7865516, SF67
Pathway figure: Spirocyclic Nitroxides as Versatile Tools in Modern Natural Sciences: From Synthesis to Applications. Part I. Old and New Synthetic Approaches to Spirocyclic Nitroxyl Radicals
